Organism: Arabidopsis thaliana
Source: PlantGSEA

Genes (95):
- AGL20 (AGAMOUS-like 20)
- ARR15 (response regulator 15)
- AT1G03520 (Core-2/I-branching beta-1,6-N-acetylglucosaminyltransferase family protein)
- AT1G06830 (Glutaredoxin family protein)
- AT1G11280 (S-locus lectin protein kinase family protein)
- AT1G33340 (ENTH/ANTH/VHS superfamily protein)
- AT1G47400 (uncharacterized protein)
- AT1G49200 (RING/U-box superfamily protein)
- AT1G50280 (Phototropic-responsive NPH3 family protein)
- AT1G64355 (1-acyl-sn-glycerol-3-phosphate acyltransferase)
- AT1G67910 (uncharacterized protein)
- AT1G68110 (ENTH/ANTH/VHS superfamily protein)
- AT1G72250 (Di-glucose binding protein with Kinesin motor domain-containing protein)
- AT2G01400 (uncharacterized protein)
- AT2G17880 (Chaperone DnaJ-domain superfamily protein)
- AT2G32500 (Stress responsive alpha-beta barrel domain protein)
- AT2G32880 (TRAF-like family protein)
- AT2G36145 (uncharacterized protein)
- AT2G40420 (Transmembrane amino acid transporter family protein)
- AT2G42900 (Plant basic secretory protein (BSP) family protein)
- AT3G01980 (NAD(P)-binding Rossmann-fold superfamily protein)
- AT3G05410 (Photosystem II reaction center PsbP family protein)
- AT3G14330 (Tetratricopeptide repeat (TPR)-like superfamily protein)
- AT3G15720 (Pectin lyase-like superfamily protein)
- AT3G19550 (glutamate racemase)
- AT3G20680 (plant/protein (DUF1995))
- AT3G23470 (Cyclopropane-fatty-acyl-phospholipid synthase)
- AT3G46370 (Leucine-rich repeat protein kinase family protein)
- AT3G51150 (ATP binding microtubule motor family protein)
- AT3G52070 (RNA/RNP complex-1-interacting phosphatase)
- AT3G56360 (uncharacterized protein)
- AT3G56810 (uncharacterized protein)
- AT3G61210 (S-adenosyl-L-methionine-dependent methyltransferases superfamily protein)
- AT3G62930 (Thioredoxin superfamily protein)
- AT3G62950 (Thioredoxin superfamily protein)
- AT4G01330 (Protein kinase superfamily protein)
- AT4G02850 (phenazine biosynthesis PhzC/PhzF family protein)
- AT4G10910 (uncharacterized protein)
- AT4G12690 (DUF868 family protein (DUF868))
- AT4G15660 (Thioredoxin superfamily protein)
- AT4G15680 (Thioredoxin superfamily protein)
- AT4G15690 (Thioredoxin superfamily protein)
- AT4G15700 (Thioredoxin superfamily protein)
- AT4G16000 (uncharacterized protein)
- AT4G28180 (uncharacterized protein)
- AT4G37220 (Cold acclimation protein WCOR413 family)
- AT5G05250 (uncharacterized protein)
- AT5G05890 (UDP-Glycosyltransferase superfamily protein)
- AT5G06480 (Immunoglobulin E-set superfamily protein)
- AT5G08350 (GRAM domain-containing protein / ABA-responsive protein-like protein)
- AT5G18600 (Thioredoxin superfamily protein)
- AT5G27290 (stress regulated protein)
- AT5G38290 (Peptidyl-tRNA hydrolase family protein)
- AT5G42670 (Agenet domain-containing protein)
- AT5G45310 (coiled-coil protein)
- AT5G51390 (uncharacterized protein)
- AT5G64780 (holocarboxylase synthetase)
- AT5G66520 (Tetratricopeptide repeat (TPR)-like superfamily protein)
- ATL8 (RING/U-box superfamily protein)
- BT5 (BTB and TAZ domain protein 5)
- BTS (zinc finger protein-like protein)
- BXL2 (beta-xylosidase 2)
- CDC6 (cell division control 6)
- CRF2 (cytokinin response factor 2)
- CRR1 (Dihydrodipicolinate reductase, bacterial/plant)
- CRR7 (chlororespiratory reduction 7)
- CYCP4;1 (cyclin p4;1)
- DGAT3 (diacylglycerol acyltransferase)
- EMB2247 (protein EMBRYO DEFECTIVE 2247)
- EMB975 (Tetratricopeptide repeat (TPR)-like superfamily protein)
- EXPA9 (expansin A9)
- FRO3 (ferric reduction oxidase 3)
- GLY1 (NAD-dependent glycerol-3-phosphate dehydrogenase family protein)
- GLYR2 (glyoxylate reductase 2)
- ISPD (Nucleotide-diphospho-sugar transferases superfamily protein)
- LAC17 (laccase 17)
- MC3 (metacaspase 3)
- NPQ7 (antigen receptor-like protein (DUF565))
- OPT3 (oligopeptide transporter)
- OPT4 (oligopeptide transporter 4)
- PAR1 (phy rapidly regulated 1)
- PGR3 (proton gradient regulation 3)
- PSRP3/2 (Ribosomal protein PSRP-3/Ycf65)
- RR16 (response regulator 16)
- SCPL13 (serine carboxypeptidase-like 13)
- SCRM2 (basic helix-loop-helix (bHLH) DNA-binding superfamily protein)
- SIG4 (sigma factor 4)
- TAPX (thylakoidal ascorbate peroxidase)
- THI2.2 (thionin 2.2)
- TPPH (Haloacid dehalogenase-like hydrolase (HAD) superfamily protein)
- TPS1 (trehalose-6-phosphate synthase)
- TRM17 (GPI-anchored adhesin-like protein, putative (DUF3741))
- UMAMIT13 (nodulin MtN21 /EamA-like transporter family protein)
- WRI4 (Integrase-type DNA-binding superfamily protein)
- ZIF1 (zinc induced facilitator 1)

Set: MARCHIVE_1W_WT-P-WT+P_DN
Down-regulated by WT-P vs WT+P in one week (Table S4 PubmedID:19710229)
Collection: Literature
